Pathway figure: Metastasis and MAPK Pathways
Paper: Metastasis and MAPK Pathways. Mateusz Kciuk, et al. Int J Mol Sci. 2022 Apr;23(7):3847. PMC8998814, F3
Possible Homo sapiens genes, matched automatically to the figure's text: EGFR, EGF, GRB2, MTOR, FOXC2, TBR1, SMAD2, SMAD3, SMAD4, TRAF6, RHO, CDC42

Caption: Integration network of epidermal growth factor receptor (EGFR), mitogen-activated protein kinase (ERK/MAPK), and transforming growth factor-β (TGFβ) signaling pathways involved in metastasis processes. Several signaling pathways are involved in the progress of the epithelial–mesenchymal transition (EMT), and these pathways can work together to elicit complete EMT responses. Apart from its ability to promote EMT through the expression of mothers against decapentaplegic (SMAD) proteins, transforming growth factor β (TGF-β) can also activate the phosphotyrosine 3-kinase/RAC-alpha serine/threonine-protein kinase (PI3K–AKT), ERK–MAPK, P38–MAPK, and c-JUN N-terminal kinase (JNK) signaling pathways. After TβRI phosphorylates the adaptor protein SRC homology 2 domain-containing-transforming A (SHCA), it provides a docking site for the growth factor receptor-bound protein 2 (GRB2) and the son of sevenless (SOS), an event that signals the initiation of the MAPK cascade involving RAS, RAF, MEK, and ERK. Interaction of TNF receptor-associated factor 6 (TRAF6) with the TGF receptor complex stimulates TGF-activated kinase 1 (TAK1), which contributes to activation of P38 and JNK. The EMT is facilitated by the activation of ERK1 and ERK2 MAPK, which increase the expression of EMT transcription factors and proteins involved in cell motility or invasion, such as RHO GTPases that activate the RHO-associated kinase (ROCK) protein to confer cell contraction. Hypoxia-inducible factor 1 (HIF1) (not shown here) can promote EMT by activating the expression of the TWIST protein, which acts as a transcription factor. TGFβ signaling involves activation of SMAD proteins that stimulates expression SNAI/L and down-regulates the expression of VE-cadherin, CD31, and claudin 5 to facilitate the metastasis process. Other EMT-inducing transcription factors include forkhead box protein C2 (FOXC2), paired mesoderm homeobox protein 1 (PRRX1), SLUG, and zinc finger E-box-binding homeobox (ZEB). Furthermore, the PI3K–AKT signaling pathway may be activated both by EGFR and TGFβ signaling.
